Pathway figure: Biosynthetic pathway for flavonoids in the peel of ‘Xinli No
Paper: Metabolomic and Transcriptomic Analyses Reveal the Factors Underlying Mature Fruit Pericarp Color Variations in the ‘Xinli No. 7’ Pear (Pyrus sinkiangensis). Yi Wang, et al. Metabolites. 2025 Feb;15(2). PMC11857639, F6
Automatic matches of the figure's words to Homo sapiens gene names (unchecked): PAM, LRIT1, SHCBP1, LYST, PTPRF

Caption: Biosynthetic pathway for flavonoids in the peel of ‘Xinli No. 7’. The substances noted in the boxes are metabolites, with red indicating a greater content of the metabolite in PR than in PG and blue indicating the opposite trend. The heatmap shows the changes in transcripts involved in flavonoid biosynthesis. The upregulated genes are shown in orange-red, and the downregulated genes are shown in green
